Pathway figure: CXCL10 potentiates immune checkpoint blockade therapy in homologous recombination-deficient tumors
Paper: CXCL10 potentiates immune checkpoint blockade therapy in homologous recombination-deficient tumors. Zhiwen Shi, et al. Theranostics. 2021;11(15):7175-7187. PMC8210593, F8

Caption: Model for genomic instability-induced cGAS activation and immune response. Genomic instability, caused by dMMR or HRD, leads to tumor cells bearing a higher neoantigen load. Additionally, the instability of the tumor genome also causes the activation of the cGAS-STING pathway, which in turn up-regulates the expression of chemokines and attracts immune cells to migrate to tumor tissue.
